Possible Homo sapiens genes, matched automatically to the figure's text: ATM, ATR, MDM2, CDC25C, CDC25A, CDK1, CDK4

Caption: Schematic illustration of the signaling pathways in response to DNA damage and key effectors that interact with ER signaling. After perception of DNA lesions induced by IR directly or indirectly (by ROS generation), various biochemical signals are activated by cascades of protein kinases. Ataxia telangiectasia mutated (ATM) and ATM- and Rad3-related (ATR) kinases are upstream activators of IR-induced G1/S and G2/M checkpoint arrest. The G1/S checkpoint pathway is operated by p53 and Cdc25A in distinct branches. Firstly, ATM or Chk2 directly phosphorylates the p53 transcription factor and targets mouse double minute 2 homolog (Mdm2), achieving the stabilization and accumulation of the p53 protein. The critical effector of p53-dependent transcription is p21, which is a Cdk inhibitor and binds the complexes of Cyclin E/Cdk2 and Cyclin D/Cdk4/6. Another branch of the G1/S checkpoint pathway is activated rapidly via ATM-dependent phosphorylation of Chk2. Subsequently, Cdc25A, an activator of the Cyclin E/Cdk2 kinase, is degraded, preventing the activation of Cdk2. The ATM/Chk2-Cdc25A-Cdk2 axis accounts for the activation of the G1/S checkpoint via a p53-independent mechanism. In the G2/M checkpoint signaling pathway, the key downstream effector is the Cyclin B/Cdk1 protein complex, whose activation is restrained by ATM/Chk2 and ATR/Chk1 after IR-induced DNA damage. Moreover, Cdc25C phosphatase is also inhibited by Chk1/2 to activate the G2/M checkpoint. Key effectors that interact with ER signaling are marked in blue.
Paper: Estrogen Receptor Signaling in Radiotherapy: From Molecular Mechanisms to Clinical Studies. Chao Rong, et al. Int J Mol Sci. 2018 Mar;19(3):713. PMC5877574, F2
Pathway figure: The signaling pathways in response to DNA damage and key effectors that interact with ER signaling
